Type: protein
Organism: Homo sapiens

Targets:
1. [this protein] up-regulates the activity of JUN by binding. PMID 11823437
2. [this protein] up-regulates the activity of TICAM1 by binding. PMID 21703541
3. [this protein] is a component of B-WICH complex (complex). PMID 21559432

Regulator: DDX21
Identifier: Q9NR30
Protein name: Nucleolar RNA helicase 2